MNXR180732: 1-hexadecanoyl-sn-glycerol 3-phosphate O-acyltransferase ((9Z)-C18:1) (ACP substrate)

Reaction: Cis-octadec-9-enoyl-[acyl-carrier protein] ((9Z)-n-C18:1) + 1-hexadecanoyl-sn-glycerol 3-phosphate = 1-Hexadecanoyl-2-(9Z-octadecenoyl)-sn-glycero-3-phosphate + ACP
Not balanced or not checked.

The same reaction in each source database:
- ModelSEED rxn34847 (1-hexadecanoyl-sn-glycerol 3-phosphate O-acyltransferase ((9Z)-C18:1) (ACP substrate); R_AGPAT1601819Zh): 1-hexadecanoyl-sn-glycerol 3-phosphate + cis-octadec-9-enoyl-[acyl-carrier protein] ((9Z)-n-C18:1) = 1-Hexadecanoyl-2-(9Z-octadecenoyl)-sn-glycero-3-phosphate + ACP
